One subsystem of Curated model of A. baumannii AB0057 (BioModels MODEL2406250011), a genome-scale metabolic model of Acinetobacter baumannii AB0057: 6 reactions and 11 genes.

1. 3-hydroxyisobutyryl-CoA hydrolase, EC 3.1.2.4
   3-hydroxypropanoyl-CoA(4-) + H2O -> 3-hydroxypropionate + CoA + H+  (cytoplasm)
   Genes: g.1744.peg.62 or g.1744.peg.414

2. Aminobutyraldehyde dehydrogenase, EC 1.2.1.-, 1.2.1.19, 1.2.1.3
   4-Aminobutanal + H2O + NAD+ -> 4-Aminobutanoate + 2 H+ + NADH  (cytoplasm)
   Genes: g.1744.peg.1796 or g.1744.peg.16 or g.1744.peg.706 or g.1744.peg.1403 or g.1744.peg.1649 or g.1744.peg.856 or g.1744.peg.3065

3. 4-Aminobutyraldehyde:nad[c]+ oxidoreductase, EC 1.2.1.3
   4-Aminobutanal + H2O + NADP+ <-> 4-Aminobutanoate + 2 H+ + NADPH  (cytoplasm)
   Genes: g.1744.peg.1649 or g.1744.peg.1403 or g.1744.peg.706 or g.1744.peg.16 or g.1744.peg.1796

4. Aspartate 1-decarboxylase, EC 4.1.1.11, 4.1.1.15
   L-aspartate(1-) + H+ -> beta-alanine + CO2  (cytoplasm)
   Genes: 480119.5.peg.858

5. B alanine pyruvate aminotransferase, EC 2.6.1.18
   beta-alanine + pyruvate <-> L-alanine + 3-oxopropanoate  (cytoplasm)
   Genes: g.1744.peg.1244

6. Beta-Aminopropion aldehyde NAD+ oxidoreductase
   beta-Aminopropion aldehyde + H2O + NAD+ -> beta-alanine + 2 H+ + NADH  (cytoplasm)
   Genes: g.1744.peg.1649 or g.1744.peg.706 or g.1744.peg.1403 or g.1744.peg.16 or g.1744.peg.1796

Genes: g.1744.peg.62, g.1744.peg.414, g.1744.peg.1796, g.1744.peg.16, g.1744.peg.706, g.1744.peg.1403, g.1744.peg.1649, g.1744.peg.856, g.1744.peg.3065, g.1744.peg.1244, 480119.5.peg.858

Subsystem: beta-Alanine metabolism